AVT7 (SGD:S000001350)
Organism: Saccharomyces cerevisiae S288C
Type: Gene Ontology causal activity model

Annotated activities:
- AVT7 has amino acid transmembrane transporter activity [sequence alignment: PMID 11274162]
- AVT7 acts in regulation of sporulation [mutant phenotype: PMID 25266154]
- AVT7 acts in amino acid transport [mutant phenotype: PMID 25266154]
Other statements:
- AVT7 (located in fungal-type vacuole) [direct assay: PMID 27246536]
- AVT7 (located in plasma membrane) [direct assay: PMID 11274162]
- AVT7 (located in vacuolar membrane) [direct assay: PMID 25266154]